Reactions recorded in ECMDB (Escherichia coli K-12 MG1655)

4-Hydroxy-2-oxopentanoate => 2-Hydroxy-2,4-pentadienoate + Water (PMID 22102590)
Dimethylallylpyrophosphate + tRNA => Pyrophosphate + tRNA containing 6-dimethylallyladenosine (PMID 22102590)
S-methyl-L-methionine + L-Homocysteine => 2 L-Methionine (PMID 22102590)
2-O-(6-Phospho-alpha-D-mannosyl)-D-glycerate + Water => Mannose 6-phosphate + Glyceric acid (PMID 22102590)
S-adenosyl-L-methionine + tRNA => S-Adenosylhomocysteine + tRNA containing 5-methylaminomethyl-2-thiouridylate (PMID 22102590)
Cyclic pyranopterin monophosphate + 2 [molybdopterin-synthase sulfur-carrier protein]-Gly-NH-CH(2)-C(O)SH + Water => molybdopterin forma + 2 [molybdopterin-synthase sulfur-carrier protein] (PMID 22102590)
Guanosine triphosphate + Molybdopterin => Pyrophosphate + Guanylyl molybdenum cofactor (PMID 22102590)
Cytidine triphosphate + Molybdopterin => Pyrophosphate + Cytidylyl molybdenum cofactor (PMID 22102590)
Adenosine triphosphate + Water + Molybdate => ADP + Inorganic phosphate + Molybdate (PMID 22102590)
Adenylyl-molybdopterin + Molybdate => Molybdopterin + Adenosine monophosphate (PMID 22102590)
Adenosine triphosphate + [molybdopterin-synthase sulfur-carrier protein]-Gly-Gly => Pyrophosphate + [molybdopterin-synthase sulfur-carrier protein]-Gly-Gly-AMP (PMID 22102590)
Adenosine triphosphate + molybdopterin forma => Pyrophosphate + Adenylyl-molybdopterin (PMID 22102590)
3-Octaprenyl-4-hydroxybenzoate + Hydrogen ion => 2-Octaprenylphenol + Carbon dioxide (R04986; PMID 21988831)
2(alpha-D-mannosyl)-3-phosphoglycerate + Water => 2(alpha-D-Mannosyl)-D-glycerate + Inorganic phosphate (PMID 22102590)
L-Malic acid + a quinone => Oxalacetic acid + reduced quinone (PMID 22102590)
UDP-Mur2Ac(oyl-L-Ala-gamma-D-Glu-L-Lys-D-Ala-D-Ala) + di-trans,octa-cis-undecaprenyl phosphate => Uridine 5'-monophosphate + Mur2Ac(oyl-L-Ala-gamma-D-Glu-L-Lys-D-Ala-D-Ala)-diphosphoundecaprenol (PMID 22102590)
Peptide-L-methionine + thioredoxin disulfide + Water => peptide-L-methionine (S)-S-oxide + thioredoxin (PMID 22102590)
L-Methionine + thioredoxin disulfide + Water => L-methionine (S)-S-oxide + thioredoxin (PMID 22102590)
Peptide-L-methionine + thioredoxin disulfide + Water => peptide-L-methionine (R)-S-oxide + thioredoxin (PMID 22102590)
L-Methionine + thioredoxin disulfide + Water => L-Methionine (R)-S-oxide + thioredoxin (PMID 22102590)
Mannitol 1-phosphate + NAD => Fructose 6-phosphate + NADH (PMID 22102590)
S-Adenosylhomocysteine + Water => S-Ribosyl-L-homocysteine + Adenine (PMID 22102590)
5'-Methylthioadenosine + Water => S-methyl-5-thio-D-ribose + Adenine (PMID 22102590)
Hydrogen ion + NADPH + Riboflavin => NADP + Reduced riboflavin (PMID 21988831)
N-methyl-L-tryptophan + Water + Oxygen => L-Tryptophan + Formaldehyde + Hydrogen peroxide (PMID 22102590)
Phosphoenolpyruvic acid + Uridine diphosphate-N-acetylglucosamine => Inorganic phosphate + UDP-N-Acetyl-3-(1-carboxyvinyl)-D-glucosamine (PMID 22102590)
UDP-N-Acetylmuraminate + NADP => UDP-N-Acetyl-3-(1-carboxyvinyl)-D-glucosamine + NADPH (PMID 22102590)
Adenosine triphosphate + UDP-N-Acetylmuraminate + L-Alanine => ADP + Inorganic phosphate + UDP-N-Acetylmuramoyl-L-alanine (PMID 22102590)
Adenosine triphosphate + UDP-N-Acetylmuramoyl-L-alanine + DL-Glutamic acid => ADP + Inorganic phosphate + UDP-N-Acetylmuramoyl-L-alanyl-D-glutamate (PMID 22102590)
Adenosine triphosphate + UDP-N-Acetylmuramoyl-L-alanyl-D-glutamate + Meso-2,6-Diaminoheptanedioate => ADP + Inorganic phosphate + UDP-N-acetylmuramoyl-L-alanyl-D-gamma-glutamyl-meso-2,6-diaminopimelate-D-alanine (PMID 22102590)
Adenosine triphosphate + UDP-N-Acetylmuramoyl-L-alanyl-gamma-D-glutamyl-L-lysine + D-Alanyl-D-alanine => ADP + Inorganic phosphate + UDP-N-Acetylmuramoyl-L-alanyl-D-glutamyl-L-lysyl-D-alanyl-D-alanine (PMID 22102590)
Uridine diphosphate-N-acetylglucosamine + Mur2Ac(oyl-L-Ala-gamma-D-Glu-L-Lys-D-Ala-D-Ala)-diphosphoundecaprenol => Uridine 5'-diphosphate + GlcNAc-(1->4)-Mur2Ac(oyl-L-Ala-gamma-D-Glu-L-Lys-D-Ala-D-Ala)-diphosphoundecaprenol (PMID 22102590)
N-Acetylmuramic acid 6-phosphate + Water => N-Acetyl-D-Glucosamine 6-Phosphate + D-Lactic acid (PMID 22102590)
Adenosine triphosphate + D-Xylulose <=> ADP + Hydrogen ion + Xylulose 5-phosphate (R01639; PMID 22102590, 21988831)
Flavin Mononucleotide + Hydrogen ion + NADPH <=> FMNH + NADP (R05706; PMID 21988831)
8-oxo-dGTP + Water => 8-oxo-dGMP + Pyrophosphate (PMID 22102590)
Dihydroxyacetone phosphate + Iminoaspartic acid => Quinolinic acid + 2 Water + Inorganic phosphate (PMID 22102590)
L-Aspartic acid + Oxygen => Iminoaspartic acid + Hydrogen peroxide (PMID 22102590)
Nicotinamide ribotide + Pyrophosphate + Carbon dioxide => Quinolinic acid + Phosphoribosyl pyrophosphate (PMID 22102590)
Adenosine triphosphate + Nicotinamide ribotide => Pyrophosphate + Nicotinic acid adenine dinucleotide (PMID 22102590)
Adenosine triphosphate + NMN => Pyrophosphate + NAD (PMID 22102590)
Adenosine triphosphate + Nicotinamide riboside => ADP + NMN (PMID 22102590)
N-Acetyl-D-Glucosamine 6-Phosphate + Water => D-glucosamine 6-phosphate + Acetic acid (PMID 22102590)
D-glucosamine 6-phosphate + Water => Fructose 6-phosphate + Ammonia (PMID 22102590)
A 5'-ribonucleotide + Water => a ribonucleoside + Inorganic phosphate (PMID 22102590)
Adenosine triphosphate + N-Acetylglucosamine => ADP + N-Acetyl-D-Glucosamine 6-Phosphate (PMID 22102590)
N-acetylneuraminate => N-Acetylmannosamine + Pyruvic acid (PMID 22102590)
Adenosine triphosphate + D-mannosamine => ADP + N-acyl-D-mannosamine 6-phosphate (PMID 22102590)
N-Acetyl-alpha-neuraminate => N-Acetylneuraminic acid (PMID 22102590)
Nitrite + acceptor => Nitrate + reduced acceptor (PMID 22102590)
Acetoacetyl-CoA + Hydrogen ion + NADH <=> 3-Hydroxybutyryl-CoA + NAD (PMID 21988831)
A nucleoside triphosphate + Water => a nucleoside diphosphate + Inorganic phosphate (PMID 22102590)
Adenosine triphosphate + nucleoside diphosphate => ADP + nucleoside triphosphate (PMID 22102590)
Tetrahydropteridine + NAD => 6,7-Dihydropteridine + NADH (PMID 22102590)
Acetyl-CoA + an N-hydroxyarylamine => CoA + an N-acetoxyarylamine (PMID 22102590)
Pyruvic acid + CoA + oxidized flavodoxin => Acetyl-CoA + Carbon dioxide + reduced flavodoxin (PMID 22102590)
(S)-3-Hydroxyhexadecanoyl-CoA <=> Water + (2E)-Hexadecenoyl-CoA (R04738; PMID 21988831)
Adenosine triphosphate + Water + Ni(2+)(Out) => ADP + Inorganic phosphate + Ni(2+)(In) (PMID 22102590)
Adenosine triphosphate + Water + Nickel => ADP + Inorganic phosphate + Nickel (PMID 22102590)
Ammonium hydroxide + 3 NAD(P)(+) + Water => Nitrite + 3 NAD(P)H (PMID 22102590)